Model of OM’s effect on cardiac myosin
Positive cardiac inotrope omecamtiv mecarbil activates muscle despite suppressing the myosin working stroke. Michael S. Woody, et al. Nat Commun. 2018;9:3838. PMC6155018, Fig. 6

Model of OM’s effect on cardiac myosin. (1) OM increases the rate of entry into strong binding as previously measured by phosphate release rates, but the force generating power stroke is inhibited. (2) Myosin remains strongly bound to actin (red bar), contributing to increased thin-filament activation at intermediate calcium concentrations. (3) OM disrupts the typical pathway of myosin, causing it to pass through an ADP or apo (nucleotide-free) state with its lever arm still in the pre-power stroke position. (4) Myosin detaches from actin without needing to bind ATP. ATP binding must occur before the cycle can start again
